KRTAP25-1 (Homo sapiens): relations recorded in Comparative Toxicogenomics Database

KRTAP25-1 is affected by benzo[a]pyrene [PMID 27901495].